Complex: BAF complex
Species: Homo sapiens
Database: CORUM
Description: BAF250 confers specificity to the human BAF complex and may recruit the complex to its targets through either protein-DNA or protein-protein interactions. Another subunit of the complex was found in the analysis, which has not been further characterized: BAF110.
Synonyms: SWI/SNF complex A
Functions: DNA binding; nucleus; DNA topological change; positive regulation of DNA-templated transcription; chromosome organization
Purification: affinity chromatography technology; anti bait coimmunoprecipitation
Reference: PMID 11073988

Subunits (9):
- SMARCB1 (SWI/SNF related BAF chromatin remodeling complex subunit B1): SWI/SNF-related matrix-associated actin-dependent regulator of chromatin subfamily B member 1
- SMARCE1 (SWI/SNF related BAF chromatin remodeling complex subunit E1): SWI/SNF-related matrix-associated actin-dependent regulator of chromatin subfamily E member 1
- SMARCC2 (SWI/SNF related BAF chromatin remodeling complex subunit C2): SWI/SNF complex subunit SMARCC2
- SMARCA4 (SWI/SNF related BAF chromatin remodeling complex subunit ATPase 4): Transcription activator BRG1
- SMARCC1 (SWI/SNF related BAF chromatin remodeling complex subunit C1): SWI/SNF complex subunit SMARCC1
- SMARCA2 (SWI/SNF related BAF chromatin remodeling complex subunit ATPase 2): Probable global transcription activator SNF2L2
- ACTL6A (actin like 6A): Actin-like protein 6A
- ARID1A (AT-rich interaction domain 1A): AT-rich interactive domain-containing protein 1A
- SMARCD1 (SWI/SNF related BAF chromatin remodeling complex subunit D1): SWI/SNF-related matrix-associated actin-dependent regulator of chromatin subfamily D member 1
